Organism: Homo sapiens

Regulation collected from pathway and interaction resources:
Binding partners, no direction known: FXR2 [HuRI, IntAct; PMID 24722188, 32296183]

Intercellular roles and location: intracellular

Target: FMR1
Identifier: Q8IXW7